Calcium signalling and cell-fate choice in B cells
Calcium signalling and cell-fate choice in B cells. Andrew M. Scharenberg, et al. Nat Rev Immunol. ;7(10):778-789. PMC2743935, Figure 6

Based on present models for Ca2+-dependent regulation of transcription factors such as Nuclear Factor of Activated T-cells (NFAT) and Nuclear Factor kb (NF-κB), membrane potential modulation and direct Ca2+ entry through non-SOCE pathways are predicted to have the capacity to significantly alter B-cell-fate choice.A: Strong B-cell receptor (BCR) activation fully activates both NF-κB (through inhibitor of kb (IκB) degradation) and NFAT (through calcineurin phosphatase activation) pathways.B: Modulation of membrane potential attenuates late Ca2+ entry, selectively influencing NFAT activation.C: A weak but sustained BCR activation signal activates only the NFAT pathway.D: Late activation of a direct Ca2+ entry pathway restores NF-κB pathway activation despite a weak BCR activation signal.

Candidate Homo sapiens genes, from OCR of the figure and alias matching: RELB, RELA, REL, NFATC3, NFATC4, NFKB2, NFATC2, NFAT5, BCR, NFKB1, NFATC1
